Regulator: PDR1
Species: Saccharomyces cerevisiae S288C
Database: Saccharomyces Genome Database
Regulator gene: YGL013C, drug-responsive transcription factor PDR1

Targets (44):
- YNCP0024C (tI(AAU)P2), tRNA-Ile: chromatin immunoprecipitation-chip
- YBR225W, uncharacterized protein: microarray RNA expression level
- SNT1 (YCR033W), Snt1p: microarray RNA expression level
- PRM7 (YDL039C), pheromone-regulated protein PRM7: microarray RNA expression level
- RPC53 (YDL150W), DNA-directed RNA polymerase III subunit C53: microarray RNA expression level
- YDR034C-D, gag-pol fusion protein: microarray RNA expression level
- RAD55 (YDR076W), putative DNA-dependent ATPase RAD55: microarray RNA expression level
- YDR262W, uncharacterized protein: microarray RNA expression level
- DOT1 (YDR440W), histone methyltransferase DOT1: microarray RNA expression level
- YDR444W, putative hydrolase: microarray RNA expression level
- ADA2 (YDR448W), chromatin-binding transcription regulator ADA2: microarray RNA expression level
- SPG3 (YDR504C), Spg3p: microarray RNA expression level
- FPR2 (YDR519W), peptidylprolyl isomerase family protein FPR2: microarray RNA expression level
- HXT13 (YEL069C), hexose transporter HXT13: microarray RNA expression level
- YER134C, Mg-dependent acid phosphatase: microarray RNA expression level
- ATG18 (YFR021W), phosphoinositide binding protein ATG18: microarray RNA expression level
- GSC2 (YGR032W), 1,3-beta-glucan synthase GSC2: microarray RNA expression level
- YGR035C, uncharacterized protein: microarray RNA expression level
- POT1 (YIL160C), acetyl-CoA C-acyltransferase: microarray RNA expression level
- YKL097C, uncharacterized protein: microarray RNA expression level
- TIS11 (YLR136C), Tis11p: microarray RNA expression level
- FRE1 (YLR214W), ferric/cupric-chelate reductase: microarray RNA expression level
- RCE1 (YMR274C), CAAX prenyl protease: microarray RNA expression level
- NRK1 (YNL129W), ribosylnicotinamide kinase: microarray RNA expression level
- YNL134C, uncharacterized protein: microarray RNA expression level
- SRV2 (YNL138W), adenylate cyclase-binding protein: microarray RNA expression level
- MRPL19 (YNL185C), mitochondrial 54S ribosomal protein uL11m MRPL19: microarray RNA expression level
- YNL193W, uncharacterized protein: microarray RNA expression level
- RAS1 (YOR101W), Ras family GTPase RAS1: microarray RNA expression level
- YOR102W: microarray RNA expression level
- GCY1 (YOR120W), glycerol 2-dehydrogenase (NADP(+)) GCY1: microarray RNA expression level
- UBP2 (YOR124C), ubiquitin-specific protease UBP2: microarray RNA expression level
- IAH1 (YOR126C), isoamyl acetate-hydrolyzing esterase: microarray RNA expression level
- RUP1 (YOR138C), Rup1p: chromatin immunoprecipitation-chip
- SFL1 (YOR140W), Sfl1p: chromatin immunoprecipitation-chip
- ATG40 (YOR152C), Atg40p: microarray RNA expression level
- NFI1 (YOR156C), SUMO ligase NFI1: microarray RNA expression level
- YPR158C-C, gag protein: microarray RNA expression level
- BSP1 (YPR171W), Bsp1p: chromatin immunoprecipitation-chip
- VPS4 (YPR173C), AAA family ATPase VPS4: microarray RNA expression level
- AOS1 (YPR180W), E1 ubiquitin-activating protein AOS1: microarray RNA expression level
- RPO26 (YPR187W), DNA-directed RNA polymerase core subunit RPO26: microarray RNA expression level
- RPC82 (YPR190C), DNA-directed RNA polymerase III subunit C82: microarray RNA expression level
- YPR197C: microarray RNA expression level
